Caption: CCL3/CCR1 participates in the vicious cycle that allows myeloma cells to establish themselves in bone. CCR1 inhibition can break this cycle at multiple points. Expression of RANKL on bone marrow stromal cells (SCs) and OBs stimulates OC maturation (a). CCL3 is one of several key OC-activating factors produced by MM cells (b). MM-produced CCL3 leads to up-regulation of RANKL on SCs and OBs and concomitantly inhibits OB formation (c). Activated OCs enhance MM cell survival via direct integrin-mediated cell-cell interactions and by production of soluble factors, such as CCL3 (d). OC precursors and mature OCs express high levels of CCL3, which stimulates OC maturation via a CCR1-dependent pathway (e). CCR1 is expressed on many cell types in this cycle, including OC precursors, activated OCs, OBs, and, in some cases, MM cells; inhibition by CCR1 antagonists has the potential to break this pathogenic cycle at multiple points.
Paper: CCR1 blockade reduces tumor burden and osteolysis in vivo in a mouse model of myeloma bone disease. Daniel J. Dairaghi, et al. Blood. 2012 Aug 16;120(7):1449-1457. PMC3423783, F7
Pathway figure: CCL3/CCR1 participates in the vicious cycle that allows myeloma cells to establish themselves in bone
